HypE-S-carboxamide (cpd36196) in ModelSEED biochemistry

formula C4H7N2O3RS, charge 0; SMILES *[NH2+][C@@H](CSC(N)=O)C(=O)[O-]

Synonyms: C-terminal S-carboxamide-L-cysteinyl residue; [HypE]-S-carboxamide; a [HypE hydrogenase maturation protein] C-terminal S-carboxamidyl-L-cysteine; a [HypE hydrogenase maturation protein]-S-carbamoyl-L-cysteine; a [HypE hydrogenase maturation protein]-S-carboxamide; a [HypE] C-terminal S-carboxamidyl-L-cysteine

MetaCyc HypE-S-carboxamide; ChEBI 139126

Formed in:
- O-Carbamoyladenylate + HypE-Proteins <=> AMP + H+ + HypE-S-carboxamide (rxn44272)
- H2O + ATP + Carbamoylphosphate + HypE-Proteins <=> Phosphate + PPi + AMP + H+ + HypE-S-carboxamide (rxn44459, EC 6.1.2.-)
Consumed in:
- ATP + HypE-S-carboxamide <=> ADP + Phosphate + H+ + HypE-S-cyanate (rxn40504, EC 4.2.1.M8)